4-toluidine
Rattus norvegicus, Comparative Toxicogenomics Database, MeSH C029370

4-toluidine results in increased expression of mRNA:
- Abcb6, Abcc3, Abtb1, Acad11, Acbd3, Dap, Aco1, Acot1, Acsm2, Adh1c, Adh5, Aga, Ak3, Akr1b15, Akr7a3, Aldh1a1, Aldh1l1, Ankrd11, Ano10, Anxa2, Anxa7, Aox1, Arhgap18, Arl4d, Arpc1b, Asah1, Asah2, Asb5, Atp5f1c, Atp5if1, Bdh2, Bex3, Bloc1s6, Bnip3, Capn1, Ca2, Cat, Ccdc163, Ccdc77, Cd99l2, Cdc42ep1, Cgnl1, Cnn3, Cobl, Copz1, Copz2, Coro6, Cpped1, Csrp2, Ctps2, Cyp4f1, Cyp4f5, Cystm1, Dcakd, Dctn1, Ddah1, Dhrs1, Dhrs4, Dusp22, Dync2h1, Elovl2, Enpp5, Epb41, Epb41l1, Epcam, Ephx1, Eprs1, Ermp1, Flot1, Fn3k, G6pd, Gc, Gclm, Gda, Glyatl2, Gpx2, Gsr, Gsta3, Gstm1, Gsta4, Gstp1, Gstt3, Gucy2c, Haus4, Hdac3, Hoga1, Hprt1, Hsd11b1, Iba57, Ica1, Ifi27l2a, Igf2r, Isyna1, Kifc3, Klc4, Leprot, Lgals2, Lrrfip1, Lyplal1, Man1b1, Marchf8, Mat2b, Mdh1, Mgst2, Mia2, Mknk2, Mpp1, Mtch1, Mtpn, Mtx1, Ndrg2, Ndufa6, Neu2, Nfe2l1, Nfix, Ngef, Nipsnap1, Nipsnap3b, Nme7, Npdc1, Nqo1, Nr5a2, Nudt2, Papola, Pck2, Pcsk6, Pdcd4, Pepd, Pfas, Pgrmc1, Pi4ka, Pigy, Pkp3, Pkp4, Pla2g6, Plekhb2, Plin3, Ppl, Ppp2r5d, Prdx2, Prxl2b, Ptgr1, Pvt1, Rad18, Ralgps2, Rbm47, Rcan2, Rdx, Reep5, Reep6, Rnpep, Rpl19 (PMID 27638505)
- Selenbp1, Sft2d2, Sfxn1, Sh3bgrl, Sik3, Slc17a1, Slc25a4, Slc39a11, Slc44a4, Slc66a3, Sorbs1, Sord, Sort1, Spa17, Ssu72, Stn1, Tcea3, Tceal9, Tfrc, Tmem116, Tmem161b, Tmem218, Tmem242, Tmem98, Tpi1, Txn1, Ugt2a1, Ugt2b1, Ugt2b34, Uqcc4, Vdac1, Vps35, Washc2c, Wdr6, Ybx1, Zkscan1, ZNF106, Zfp655, Zfp703 (PMID 27638505)

4-toluidine results in decreased expression of mRNA:
- Aass, Abhd1, Acadvl, Acp2, Adtrp, Akap11, Alg12, Ang, Ankrd28, Ap4s1, Apcs, Apoa4, Apoc3, Asgr1, Atrn, Avpr1a, B2m, Btbd1, C1galt1, C1r, C1s, C4bpb, C8g, Camta2, Casd1, Cav2, Ccdc43, Ccdc50, Ccnj, Cd164, Cd47, Ceacam1, Cela1, Coa3, Cpb2, Crot, Crym, Ctbs, Cxcl12, Cyp2j3, Cyp3a2, Cyp4a3, Dact3, Derl2, Dnaaf9, Dynll1, Eif1b, Elavl1, Elob, Elovl5, Ethe1, Ets1, Faap20, Fbxo33, Fbxo6, Fbxw2, Fgfr4, Fggy, Fgl1, Fryl, Gal, Gckr, Ghr, Gnb1, Got2, Gpx1, Gucy1a1, Gulo, Hip1, Hivep1, Hmgcs2, Hspa8, Icoslg, Igfbp3, Inhba, Insig2, Irgm, Itih1, Itih2, Itih4, Itpk1, Kcnj6, Klf3, Kynu, L3mbtl3, Lbh, Leo1, Leprotl1, Letmd1, Lgalsl, Lin7a, Lrp1, Lrp5, Ltbp1, Ltv1, Marcks, Mpv17l, Mreg, Mrpl32, Mrpl46, Mrrf, Msl1, Myrf, Naa50, Nck2, Ndufv3, Nid1, Nrep, Nrf1, Oaf, Oat, Olr59, Pak2, Pals2, Paqr9, Pdgfra, Pemt, Pim2, Pkdcc, Pklr, Pla1a, Pop7, Ppme1, Ppp1r14b, Ppp1r3c, Prdx4, Ptprk, Pxmp2, Rarres2, Reln, Rnf2, Rpia, Rpp21, Rprm, Rrp12, Rt1-ec2, Sdc2, Sdf4, Serpina3m, Serpina4, Serpina6, Serpind1, Sf3b3, Sgk1, Sgpp1, Skil, Slc1a2, Slc25a15, Slc25a22, Slc26a1 (PMID 27638505)
- Slc27a5, Slc30a10, Slc6a6, Slco1a4, Smpd3, Sparc, St6gal1, Sult1c3, Taf12, Taf5l1, Tlcd4, Tm2d3, Cdc50a, Tmem82, Tmsb4x, Tsr2, Ttc28, Tubb2a, Ube2f, Urah, Vipr1, Wwc3, Zbed4, Zeb2, Zfp697 (PMID 27638505)
